MNXR144825: Dihydropteroate synthase

Reaction: 4-aminobenzoate (MNXM421) + 2-amino-6-(hydroxymethyl)-7,8-dihydropteridin-4-ol (MNXM8053) = 7,8-dihydropteroate (MNXM722728) + H2O (WATER)
Not balanced or not checked.

The same reaction in each source database:
- ModelSEED rxn12955 (Dihydropteroate synthase; FOL1_4): ABEE + 2-amino-6-(hydroxymethyl)-7,8-dihydropteridin-4-ol = H2O + Dihydropteroate
